Possible Homo sapiens genes, matched automatically to the figure's text: PLK3, PDX1, LYST, FH, DET1

Caption: Network analysis of light pathway genes regulated in but not in phyA-211 upon prolonged exposure to low /. Light pathway genes regulated in the wild type but not in phyA-211 upon prolonged exposure to low / (1 d), extracted from the cluster that emerged in the heat map (), were utilized to infer gene networks by means of the GeneMANIA server using available genomics and proteomics data. Networks are represented as graphs, in which the nodes correspond to genes and the edges correspond to interactions between them. Nodes colored with gray show significant differential gene expression with respect to the control in our array data (Supplemental Tables S3 and S11; for details, see “Materials and Methods”). PPI, Protein-protein interactions.
Paper: Dynamics of the Shade-Avoidance Response in Arabidopsis. Andrea Ciolfi, et al. Plant Physiol. 2013 Sep;163(1):331-353. PMC3762654, F11
Pathway figure: Network analysis of light pathway genes regulated in  but not in phyA-211 upon prolonged exposure to low /
